Reaction catalysed:
- methyl acetate + H2O = methanol + acetate + H(+)
Rhea reactions: methyl acetate + H2O = methanol + acetate + H(+) (RHEA:60440)

Swiss-Prot proteins (1 in 1 organisms):
- Gordonia sp. (strain TY-5): acmB (A1IHE7)

This is EC 3.1.1.114, methyl acetate hydrolase.
Class: Hydrolases (EC 3.-.-.-) > Acting on ester bonds (EC 3.1.-.-) > Carboxylic ester hydrolases (EC 3.1.1.-)
Comments:
- The enzyme, characterized from the bacterium Gordonia sp. TY-5, participates in a propane utilization pathway.
